Zanzalintinib fumarate (USAN)
KEGG drug D12651

Properties
- Formula: (C29H25FN4O5)2. C4H4O4
- Exact mass: 1172.3728
- Mol weight: 1173.13

Efficacy
- Antineoplastic, Receptor tyrosine kinase inhibitor

Targets
- VEGFR2 (KDR)
- MET
- AXL
- TYRO3
- MERTK

Pathways of the targets
- MAPK signaling pathway (hsa04010)
- Ras signaling pathway (hsa04014)
- PI3K-Akt signaling pathway (hsa04151)
- Pathways in cancer (hsa05200)
- Proteoglycans in cancer (hsa05205)

Class
- Antineoplastic
- DG01918  Tyrosine kinase inhibitor
- DG01917  Receptor tyrosine kinase inhibitor

Classification
- Drug groups > Antineoplastic > DG01918  Tyrosine kinase inhibitor > DG01917  Receptor tyrosine kinase inhibitor > DG03273  Zanzalintinib
- Target-based classification of drugs > Protein kinases > Receptor tyrosine kinases (RTK) > VEGFR family > VEGFR2 (KDR)
- Target-based classification of drugs > Protein kinases > Receptor tyrosine kinases (RTK) > MET family > MET
- Target-based classification of drugs > Protein kinases > Receptor tyrosine kinases (RTK) > AXL family > AXL
- Target-based classification of drugs > Protein kinases > Receptor tyrosine kinases (RTK) > AXL family > TYRO3
- Target-based classification of drugs > Protein kinases > Receptor tyrosine kinases (RTK) > AXL family > MERTK

Comment
- Chemical structure group: DG03273

Cross-references
- CAS: 2444285-59-8
- PubChem: 497621064
